Pathway figure: Uracil salvage and pyrimidine biosynthetic pathways
Paper: Uracil Salvage Pathway in Lactobacillus plantarum: Transcription and Genetic Studies. Florence Arsène-Ploetze, et al. J Bacteriol. 2006 Jul;188(13):4777-4786. PMC1483017, FIG. 1
Text mining of the figure suggests these Homo sapiens genes: PDP1, OMP, MTTP, BRAP, UPP1, TCF23

Caption: Uracil salvage and pyrimidine biosynthetic pathways. Enzymes are identified by their corresponding gene designation for the uracil salvage pathway (thin arrows), de novo pyrimidine synthesis (thick arrows), and the IMP biosynthetic pathway (arrowheads), including steps involved in the incorporation of C1 units from serine into THF. The enzymes catalyzing UMP synthesis are encoded by the pyrR1-B-C-Aa1-Ab1-D-F-E operon (). Abbreviations for genes encoding enzymes are as follows: glyA, serine hydroxymethyltransferase (EC 2.1.2.1); ndk, nucleoside-diphospho kinase (EC 2.7.4.14); udk, uridine kinase (EC 2.7.1.48); udp, uridine phosphorylase (EC 2.4.2.3); upp, uracil phosphoribosyltransferase (EC 2.4.2.9); pdp, pyrimidine-nucleoside phosphorylase (EC 2.4.2.2); pyrP, uracil permease; tdk, thymidine kinase (EC:2.7.1.21); and thyA, thymidylate synthase (EC 2.1.1.45).
